Pathway figure: Pathways of 1,2-PD catabolism in Salmonella and the putative pathway of 1,2-PD catabolism in L
Paper: Exogenous or l-Rhamnose-Derived 1,2-Propanediol Is Metabolized via a pduD-Dependent Pathway in Listeria innocua . Junfeng Xue, et al. Appl Environ Microbiol. 2008 Nov;74(22):7073-7079. PMC2583486, FIG. 1
Text mining of the figure suggests these Homo sapiens genes: PLGLB1, WDTC1

Caption: Pathways of 1,2-PD catabolism in Salmonella and the putative pathway of 1,2-PD catabolism in L. innocua Lin11. The pdu pathway steps in the upper part of the diagram (above the dashed line) appear to occur in both species. The 2-methylcitric acid cycle reactions shown in the lower part of the diagram do not appear to take place in Listeria. The figure has been adapted from work published in references , , and .
